Organism: Caenorhabditis elegans
Source: UbiBrowser, known E3 ligase substrates

Substrates (1):
- skr1: PMID 28739890

E3 family: Other
E3 ubiquitin ligase: fpaB1
